Organism: Salmonella schwarzengrund (strain CVM19633)

Member: Lipoprotein signal peptidase, gene lspA (SeSA_A0051), UniProt B4TWN7, EC 3.4.23.36
  Release of signal peptides from bacterial membrane prolipoproteins. Hydrolyzes -Xaa-Yaa-Zaa-|-(S,diacylglyceryl)Cys-, in which Xaa is hydrophobic (preferably Leu), and Yaa (Ala or Ser) and Zaa (Gly or Ala) have small, neutral side chains.
  Location: Cell inner membrane; Multi-pass membrane protein
  Function: This protein specifically catalyzes the removal of signal peptides from prolipoproteins.
  Evidence for the pathway: by sequence model

Pathway: lipoprotein biosynthesis (signal peptide cleavage) (protein modification) in Salmonella schwarzengrund (strain CVM19633).
